glycogen biosynthesis I (from ADP-D-Glucose)

Organism: Escherichia coli K-12 MG1655
Source: EcoCyc 27.1

Identifier: GLYCOGENSYNTH-PWY
Pathway class: Glucogen and Starch Biosynthesis
Evidence: experimental

Summary:
Glycogen is a glucose-containing polysaccharide, comprised of approximately 95% α-1,4 linkages and 5% α-1,6 branch glucosyl linkages, with an average chain length of 12 to 14 glucose units. ADP-glucose is the glucosyl donor, which is transferred to either a maltodextrin or glycogen primer, forming a new α-1,4-glucosidic linkage. The first enzyme of the pathway, glucose-1-phosphate adenylyltransferase, is rate-limiting. After chain elongation, the formation of the branched α-1,6-glucosidic linkages from the growing polyglucose chain is catalyzed by the glycogen branching enzyme.

Reviews: Preiss, J., Regulation of Glycogen Synthesis, Chapter 67 in and [PMID 26442935]

Steps:
1. D-glucopyranose 6-phosphate <=> α-D-glucopyranose 1-phosphate (EC 5.4.2.2; PHOSPHOGLUCMUT-RXN)
   enzyme: phosphoglucomutase, encoded by pgm (b0688); cofactors: Mg2+; activated by L-cysteine, α-glucose 1,6-bisphosphate; inhibited by GTP (noncompetitive), coenzyme A (noncompetitive), dTDP (noncompetitive), α-glucose 1,6-bisphosphate (competitive), Cu+, Fe2+, p-chloromercuribenzoate, Be2+, acetyl-CoA (noncompetitive), α-D-glucopyranose 1-phosphate (competitive), Mn2+, Al3+; Km α-D-glucopyranose 1-phosphate 60 µM; evidence: experimental, PMID 14216423, 4563765. Note: The enzyme is dependent on the presence of α-D-glucose 1,6-bisphosphate for activity [PMID 14216423].
2. H+ + α-D-glucopyranose 1-phosphate + ATP => ADP-α-D-glucose + diphosphate (EC 2.7.7.27; GLUC1PADENYLTRANS-RXN)
   enzyme: glucose-1-phosphate adenylyltransferase, encoded by glgC (b3430); cofactors: Mg2+; activated by fructose 1,6-bisphosphate (allosteric), hexanediol 1,6-bisphosphate (allosteric), pyridoxal 5'-phosphate, pyruvate; inhibited by AMP (allosteric), diphosphate; Km α-D-glucopyranose 1-phosphate 23 µM, ATP 170 µM, α-D-glucopyranose 1-phosphate 45 µM, α-D-glucopyranose 1-phosphate 17 µM, α-D-glucopyranose 1-phosphate 40 µM, ATP 300 µM, ATP 320 µM, ATP 590 µM, α-D-glucopyranose 1-phosphate 25 µM, diphosphate 120 µM; kcat ATP 370 /s; evidence: experimental, PMID 17079236, 17496097, 2162151, 21741429, 12135365, 25102309, 25620658. Note: Kinetic constants were measured in the presence of the allosteric activator fructose 1,6-bisphosphate at a concentration of 1 mM [PMID 12135365], 1.5 mM [PMID 25620658] or 2 mM [PMID 21741429]. Values measured in the absence of FBP were also reported.
3. a 1,4-α-D-glucan + ADP-α-D-glucose <=> ADP + a 1,4-α-D-glucan (EC 2.4.1.21; GLYCOGENSYN-RXN)
   enzyme: glycogen synthase, encoded by glgA (b3429); inhibited by ADP (competitive); Km ADP-α-D-glucose 35 µM, ADP-α-D-glucose 11 µM; evidence: experimental, PMID 8226921, 16919233. Note: The Ki for ADP is 30 µM at pH 8.5 [PMID 8226921].
4. a 1,4-α-D-glucan => a glycogen (EC 2.4.1.18; GLYCOGEN-BRANCH-RXN)
   enzyme: 1,4-α-glucan branching enzyme, encoded by glgB (b3432); Km a 1,4-α-D-glucan 14.2 µM, a 1,4-α-D-glucan 11.7 µM; evidence: experimental, PMID 9636047, 11368019. Note: The E. coli B enzyme has been purified and characterized [PMID 407932].

Genes (4): pgm, glgC, glgA, glgB
